Pathway: peptidoglycan biosynthesis
Organism: Rhodospirillum centenum (strain ATCC 51521 / SW)

Class: Cell wall biogenesis

Member: Phospho-N-acetylmuramoyl-pentapeptide-transferase, gene mraY (RC1_0616), UniProt B6IRG5, EC 2.7.8.13
  UDP-N-acetyl-alpha-D-muramoyl-L-alanyl-gamma-D-glutamyl-meso-2,6-diaminopimeloyl-D-alanyl-D-alanine + di-trans,octa-cis-undecaprenyl phosphate = di-trans,octa-cis-undecaprenyl diphospho-N-acetyl-alpha-D-muramoyl-L-alanyl-D-glutamyl-meso-2,6-diaminopimeloyl-D-alanyl-D-alanine + UMP [RHEA:28386]
  Cofactors: Mg(2+)
  Location: Cell inner membrane; Multi-pass membrane protein
  Function: Catalyzes the initial step of the lipid cycle reactions in the biosynthesis of the cell wall peptidoglycan: transfers peptidoglycan precursor phospho-MurNAc-pentapeptide from UDP-MurNAc-pentapeptide onto the lipid carrier undecaprenyl phosphate, yielding undecaprenyl-pyrophosphoryl-MurNAc-pentapeptide, known as lipid I.
  Evidence for the pathway: by sequence model
Member: Biosynthetic peptidoglycan transglycosylase, gene mtgA (RC1_3308), UniProt B6IWJ6, EC 2.4.99.28
  [GlcNAc-(1->4)-Mur2Ac(oyl-L-Ala-gamma-D-Glu-L-Lys-D-Ala-D-Ala)](n)-di-trans,octa-cis-undecaprenyl diphosphate + beta-D-GlcNAc-(1->4)-Mur2Ac(oyl-L-Ala-gamma-D-Glu-L-Lys-D-Ala-D-Ala)-di-trans,octa-cis-undecaprenyl diphosphate = [GlcNAc-(1->4)-Mur2Ac(oyl-L-Ala-gamma-D-Glu-L-Lys-D-Ala-D-Ala)](n+1)-di-trans,octa-cis-undecaprenyl diphosphate + di-trans,octa-cis-undecaprenyl diphosphate + H(+) [RHEA:23708]
  Location: Cell inner membrane; Single-pass membrane protein
  Evidence for the pathway: by sequence model
Member: UDP-N-acetylglucosamine 1-carboxyvinyltransferase, gene murA (RC1_1653), UniProt B6INF7, EC 2.5.1.7
  phosphoenolpyruvate + UDP-N-acetyl-alpha-D-glucosamine = UDP-N-acetyl-3-O-(1-carboxyvinyl)-alpha-D-glucosamine + phosphate [RHEA:18681]
  Location: Cytoplasm
  Evidence for the pathway: by sequence model
Member: UDP-N-acetylmuramate--L-alanine ligase, gene murC (RC1_0612), UniProt B6IRG1, EC 6.3.2.8
  UDP-N-acetyl-alpha-D-muramate + L-alanine + ATP = UDP-N-acetyl-alpha-D-muramoyl-L-alanine + ADP + phosphate + H(+) [RHEA:23372]
  Location: Cytoplasm
  Function: Cell wall formation.
  Evidence for the pathway: by sequence model
Member: UDP-N-acetylglucosamine--N-acetylmuramyl-(pentapeptide) pyrophosphoryl-undecaprenol N-acetylglucosamine transferase, gene murG (RC1_0613), UniProt B6IRG2, EC 2.4.1.227
  di-trans,octa-cis-undecaprenyl diphospho-N-acetyl-alpha-D-muramoyl-L-alanyl-D-glutamyl-meso-2,6-diaminopimeloyl-D-alanyl-D-alanine + UDP-N-acetyl-alpha-D-glucosamine = di-trans,octa-cis-undecaprenyl diphospho-[N-acetyl-alpha-D-glucosaminyl-(1->4)]-N-acetyl-alpha-D-muramoyl-L-alanyl-D-glutamyl-meso-2,6-diaminopimeloyl-D-alanyl-D-alanine + UDP + H(+) [RHEA:31227]
  Location: Cell inner membrane; Peripheral membrane protein; Cytoplasmic side
  Function: Cell wall formation. Catalyzes the transfer of a GlcNAc subunit on undecaprenyl-pyrophosphoryl-MurNAc-pentapeptide (lipid intermediate I) to form undecaprenyl-pyrophosphoryl-MurNAc-(pentapeptide)GlcNAc (lipid intermediate II).
  Evidence for the pathway: by sequence model
